Pathway: lipoprotein biosynthesis (signal peptide cleavage)
Organism: Photorhabdus laumondii subsp. laumondii (strain DSM 15139 / CIP 105565 / TT01) (Photorhabdus luminescens subsp. laumondii)

Class: Protein modification

Member: Lipoprotein signal peptidase, gene lspA (plu0592), UniProt Q7N8X1, EC 3.4.23.36
  Release of signal peptides from bacterial membrane prolipoproteins. Hydrolyzes -Xaa-Yaa-Zaa-|-(S,diacylglyceryl)Cys-, in which Xaa is hydrophobic (preferably Leu), and Yaa (Ala or Ser) and Zaa (Gly or Ala) have small, neutral side chains.
  Location: Cell inner membrane; Multi-pass membrane protein
  Function: This protein specifically catalyzes the removal of signal peptides from prolipoproteins.
  Evidence for the pathway: by sequence model
